methylmercury sulfide
Homo sapiens, Comparative Toxicogenomics Database, MeSH C108833

Methylmercury sulfide results in increased activity of protein:
- HSF1 (PMID 34170685)

Interactions in context:
- Cysteine inhibits the reaction [[CBS protein co-treated with Methylmercury Compounds] results in increased chemical synthesis of methylmercury sulfide] (PMID 21951228)
